14-methyl-hexa-decanoyl-ACP (cpd11519) in ModelSEED biochemistry

formula C28H53N2O8PRS, charge -2, mass 609.0

Formed in:
- NADPH + H+ + 14-methyl-trans-hexa-dec-2-enoyl-ACP <=> NADP + 14-methyl-hexa-decanoyl-ACP (rxn05382, EC 1.3.1.0)
- NADH + H+ + 14-methyl-trans-hexa-dec-2-enoyl-ACP <=> NAD + 14-methyl-hexa-decanoyl-ACP (rxn05438, EC 1.3.1.0)
Consumed in:
- CoA + 2 H+ + 14-methyl-hexa-decanoyl-ACP <=> fa12coa + ACP (rxn05452, EC 2.3.1.0)